Pathway figure: Molecular mechanism of chronic stress affecting the occurrence and development of breast cancer and potential drug therapy
Paper: The molecular mechanism of chronic stress affecting the occurrence and development of breast cancer and potential drug therapy. Hui-min Liu, et al. Transl Oncol. 2022 Jan;15(1):101281. PMC8652015, F2
Possible Homo sapiens genes, matched automatically to the figure's text: ADRB2, LDHA, MT-CO2, CCL2, CCR2, PTEN, PRL, MYC, STAT3, USP28, MTOR, NANOG, TH

Caption: Biogenic amine neurotransmitters regulate the pathological mechanism of breast cancerA. ΑDR-α1 is coupled to Gq protein and exerts physiological effects via the PLC/IP3/Ca2+ and DAG/PKC pathways. ΑDR-α2 coupled with Gi protein inhibits AC expression and decreases the intracellular cAMP level. ΑDR-α2 stimulates ERK phosphorylation via the Ras/Rαf/MAPK signaling pathway and Src-independent pathway to promote breast cancer cell proliferation. B. Upon stimulation by adrenaline, ΑDR-β and GS protein conjugate to activate AC, resulting in the production of the second messenger cAMP, which then activates its two downstream target molecules PKA or EPAC, leading to biological effects. C. Under chronic stress, ΑDR-β2 promotes glucose homeostasis in breast cancer cells to shift toward glycolysis and promotes LDHA expression. The resultant weakly acidic microenvironment enhances the deubiquitination of MYC by USP28, improves the stability of MYC, and activates the promoter of Slug, ultimately promoting the stem cell-like properties of breast cancer. D. The increased expression of CCL2 and CCR2 in chronically stressed mice results in the accumulation of macrophages in the lungs, which ultimately leads to a significant increase in the metastasis and colonization of circulating breast cancer cells in the lungs. E. Trastuzumab resistance-dependent PI3K/Akt/mTOR pathway is controlled by catecholamine-induced ΑDR-β2 activation.
